Reaction: Enzyme-Glutathione-Phosphate-Glutathionylspermidine complex <-> Enzyme-Trypanothione complex (SABIO-RK)